IFNG
Organism: Homo sapiens
Protein name: Interferon gamma

Receptors in cell-cell communication lists:
IFNGR1 (Interferon gamma receptor 1): listed by Baccin 2019 (via LIANA), CellCall (via LIANA), CellTalkDB, ConnectomeDB2025, Guide to Pharmacology (via LIANA), HPMR (via LIANA), LRdb, NicheNet v1, NicheNet v2, OmniPath ligrecextra, Pavlicev 2017, Qiao 2014, Ramilowski 2015, connectomeDB2020, iTALK; secreted ligand; literature supported; stimulation; PMID 10811850, 12165521, 10986460, 11250200, 7617032, 12438563, 7514165, 16110316, 7615558, 10860730, 20304997, 16467876, 7673114, 8550631, 23898330, 1396683, 12915721, 15143187, 18591661, 29145629, 16237089, 33961781, 9111318, 18988627, 30814731, 15530433, 8631301, 17145710, 7510216, 23331499
IFNGR2 (Interferon gamma receptor 2): listed by CellCall (via LIANA), CellTalkDB, Guide to Pharmacology (via LIANA), HPMR (via LIANA), LRdb, NicheNet v1, NicheNet v2, OmniPath ligrecextra, Pavlicev 2017, Qiao 2014, Ramilowski 2015, connectomeDB2020, iTALK; secreted ligand; literature supported; stimulation; PMID 10811850, 7673114, 7617032, 7514165, 7615558, 20304997, 16467876, 12438563, 8550631, 1396683, 15143187, 12915721, 18591661, 29145629, 10986460, 16237089, 9111318, 18988627, 15530433, 30814731, 8631301, 7510216, 23331499
IFNGR1+IFNGR2: listed by CellCall (via LIANA), CellChatDB (via LIANA), CellChatDB v2, CellPhoneDB v5, Cellinker (via LIANA), ICELLNET (via LIANA), ICELLNET v2, LIANA consensus, OmniPath ligrecextra; IFN-II signalling; secreted signaling; KEGG: hsa04060; Signaling by Interferon; ligand-receptor; Cytokine: type 2; stimulation; PMID 9208871, 15032600, 23898330, 10986460, 7673114, 12165521, 11250200, 10811850
MPL (Thrombopoietin receptor): listed by CellCall (via LIANA), Cellinker (via LIANA), LIANA consensus
IFNG+IFNGR1: listed by CellPhoneDB (via LIANA), OmniPath ligrecextra
PTPN6 (Tyrosine-protein phosphatase non-receptor type 6): listed by NicheNet v1; predicted